MNXR167752: reaction in the MetaNetX namespace

Reaction: dodecanoyl-CoA + 1-(9Z-octadecenoyl)-sn-glycero-3-phospho-(1'-sn-glycerol) = CoA + 1-(9Z-octadecenoyl)-2-dodecanoyl-sn-glycero-3-phospho-(1'-sn-glycerol)
Mass and charge balanced.
Compounds:
- dodecanoyl-CoA (MNXM1092909; chebi:57375), C33H54N7O17P3S, charge -4, SMILES CCCCCCCCCCCC(=O)SCCNC(=O)CCNC(=O)[C@H](O)C(C)(C)COP(=O)([O-])OP(=O)([O-])OC[C@H]1O[C@@H](N2C=NC3=C2N=CN=C3N)[C@H](O)[C@@H]1OP(=O)([O-])[O-]
- 1-(9Z-octadecenoyl)-sn-glycero-3-phospho-(1'-sn-glycerol) (MNXM739930; chebi:72828), C24H46O9P, charge -1, SMILES CCCCCCCC/C=C\CCCCCCCC(=O)OC[C@@H](O)COP(=O)([O-])OC[C@@H](O)CO
- CoA (MNXM727276; chebi:57287), C21H32N7O16P3S, charge -4, SMILES CC(C)(COP(=O)([O-])OP(=O)([O-])OC[C@H]1O[C@@H](N2C=NC3=C2N=CN=C3N)[C@H](O)[C@@H]1OP(=O)([O-])[O-])[C@@H](O)C(=O)NCCC(=O)NCCS
- 1-(9Z-octadecenoyl)-2-dodecanoyl-sn-glycero-3-phospho-(1'-sn-glycerol) (MNXM73869; chebi:77000), C36H68O10P, charge -1, SMILES CCCCCCCC/C=C\CCCCCCCC(=O)OC[C@H](COP(=O)([O-])OC[C@@H](O)CO)OC(=O)CCCCCCCCCCC

The same reaction in each source database:
- Rhea 40099: 1-(9Z-octadecenoyl)-sn-glycero-3-phospho-(1'-sn-glycerol) + dodecanoyl-CoA = 1-(9Z-octadecenoyl)-2-dodecanoyl-sn-glycero-3-phospho-(1'-sn-glycerol) + CoA
